Reaction: L alaninylhistidine (MNXM1092541) + H2O (WATER) = L-alanine (MNXM1105732) + L-histidine (MNXM1107769)
Not balanced or not checked.
Compounds:
- L alaninylhistidine (MNXM1092541; biggM:alahis)
- H2O (WATER; mnx:WATER), H2O, charge 0, SMILES [H]O[H]
- L-alanine (MNXM1105732; chebi:57972), C3H7NO2, charge 0, SMILES C[C@H]([NH3+])C(=O)[O-]
- L-histidine (MNXM1107769; chebi:57595), C6H9N3O2, charge 0, SMILES [NH3+][C@@H](CC1=CNC=N1)C(=O)[O-]

The same reaction in each source database:
- BiGG: L-Alanine + L-Histidine = H2O H2O + L alaninylhistidine

Names: Aminopeptidase Ala His

Source identifiers: BiGG AMPTASEAH
MetaNetX MNXR154660
